Gde1, glycerophosphodiester phosphodiesterase 1 (Rattus norvegicus)

Lipid-related gene in the LIPID MAPS Proteome Database (LMP012676). Gene ID 60418. UniProt Q9JL55.

Synonyms: Mir16;
Alternate names: glycerophosphodiester phosphodiesterase 1; membrane interacting protein of RGS16; membrane-interacting protein of RGS16;
Map Location: chromosome:1
EC Number: 3.1.4.44
Summary: a putative membrane glycerophosphodiester phosphodiesterase; may mediate lipid metabolism and G protein signaling [RGD, Feb 2006]
Biophysicochemical Properties: Kinetic parameters: KM=12 mM for glycerophosphoinositol ; Vmax=3000 pmol/min/mg enzyme ; Note=Measured in the presence of 10 mM magnesium chloride at 37 degrees Celsius.;
Catalytic Activity: 1-(sn-glycero-3-phospho)-1D-myo-inositol + H(2)O = myo-inositol + sn-glycerol 3-phosphate.
Cofactor: Name=Mg(2+); Xref=ChEBI:CHEBI:18420; Evidence= ;
Function: Has glycerophosphoinositol phosphodiesterase activity. Has little or no activity towards glycerophosphocholine. GDE1 activity can be modulated by G-protein signaling pathways
Ptm: N-glycosylated
Similarity: Belongs to the glycerophosphoryl diester phosphodiesterase family
Similarity: Contains 1 GP-PDE domain
Subcellular Location: Cytoplasm. Membrane; Multi-pass membrane protein. Note=Perinuclear vesicles and cell membrane.
Subunit: Interacts with PRAF2 (By similarity). Interacts with RGS16
Tissue Specificity: Detected in heart, brain, lung, liver, skeletal muscle, kidney, pituitary and testis
GO function: glycerophosphodiester phosphodiesterase activity (IEA); glycerophosphoinositol glycerophosphodiesterase activity (IEA); metal ion binding (IEA)
GO process: glycerol metabolic process (IEA); G-protein coupled receptor signaling pathway (NAS); lipid metabolic process (IEA)
GO component: cytoplasm (IEA); integral component of membrane (IDA)
Domains: Glycerophosphoryl diester phosphodiesterase; PLC-like phosphodiesterase, TIM beta/alpha-barrel domain